MNXR187554: reaction in the MetaNetX namespace

Reaction: trans-3-hydroxycotinine + Flavin + H2O = Reduced flavin + O2 + (-)-cotinine
Not balanced or not checked.

The same reaction in each source database:
- ModelSEED rxn47630: O2 + Reduced flavin + cotinine = H2O + H+ + Flavin + trans-3'-hydroxycotinine
